Glycolysis in Methanosphaerula palustris (strain ATCC BAA-1556 / DSM 19958 / E1-9c)

Class: Carbohydrate degradation

Sub-pathway: pyruvate from D-glyceraldehyde 3-phosphate
Step 3 of 5: 2,3-bisphosphoglycerate-independent phosphoglycerate mutase, gene apgM (Mpal_2656), UniProt B8GFN7, EC 5.4.2.12
  (2R)-2-phosphoglycerate = (2R)-3-phosphoglycerate [RHEA:15901]
  Function: Catalyzes the interconversion of 2-phosphoglycerate and 3-phosphoglycerate.
  Evidence for the pathway: by sequence model
Step 3 of 5: 2,3-bisphosphoglycerate-dependent phosphoglycerate mutase, gene gpmA (Mpal_0635), UniProt B8GFF8, EC 5.4.2.11
  (2R)-2-phosphoglycerate = (2R)-3-phosphoglycerate [RHEA:15901]
  Evidence for the pathway: by sequence model
